cob(II)yrinate a,c-diamide biosynthesis II (late cobalt incorporation) (MetaCyc pathway; reactions matched in BKMS-react)

- precorrin-6A reductase (EC 1.3.1.54): precorrin-6B + NADP+ = precorrin-6A + NADPH + H+
   note: natural substrates
   ids: KEGG R05150; MetaCyc 1.3.1.54-RXN; BRENDA BR1202
- no enzyme assigned; precorrin-6B C5,15-methyltransferase (decarboxylating) (EC 2.1.1.132): S-adenosyl-L-methionine + precorrin-6B = S-adenosyl-L-homocysteine + precorrin-7 + CO2
   note: natural substrates
   ids: MetaCyc RXN-13824; BRENDA BR50363
- precorrin-2 C20-methyltransferase (EC 2.1.1.130): S-adenosyl-L-methionine + precorrin-2 = S-adenosyl-L-homocysteine + precorrin-3A + H+
   note: natural substrates
   ids: KEGG R03948; MetaCyc 2.1.1.130-RXN; BRENDA BR1453
- precorrin-3B C17-methyltransferase (EC 2.1.1.131): S-adenosyl-L-methionine + precorrin-3B = S-adenosyl-L-homocysteine + precorrin-4
   note: natural substrates
   ids: KEGG R05180; MetaCyc 2.1.1.131-RXN; BRENDA BR1454
- uroporphyrinogen-III C-methyltransferase (EC 2.1.1.107) [Saccharomyces cerevisiae S288C MET1; Escherichia coli K-12 cysG; Arabidopsis thaliana UPM1; Bacillus subtilis subsp. subtilis str. 168 nasF, sumT]; no enzyme assigned: S-adenosyl-L-methionine + uroporphyrinogen III = S-adenosyl-L-homocysteine + precorrin-1
   note: first step of two-step reaction (R03194, R07237+R07238), subsequently R07238; natural substrates
   ids: KEGG R07237; MetaCyc UROPORIIIMETHYLTRANSA-RXN; BRENDA BR43866
- precorrin-6A synthase (deacetylating) (EC 2.1.1.152): S-adenosyl-L-methionine + precorrin-5 + H2O = S-adenosyl-L-homocysteine + precorrin-6A + acetate
   note: natural substrates
   ids: KEGG R05219; MetaCyc R322-RXN; BRENDA BR47993
- no enzyme assigned; uroporphyrinogen-III C-methyltransferase (EC 2.1.1.107) [Saccharomyces cerevisiae S288C MET1; Escherichia coli K-12 cysG; Arabidopsis thaliana UPM1; Bacillus subtilis subsp. subtilis str. 168 nasF, sumT]: S-adenosyl-L-methionine + precorrin-1 = S-adenosyl-L-homocysteine + precorrin-2
   note: second step of two-step reaction (R03194, R07237+R07238), following after R07237; This enzyme catalyzes two sequential methylation reactions, the first forming precorrin-1 and the second leading to the formation of precorrin-2.  It is the first of three steps leading to the formation of siroheme from uroporphyrinogen III.  The second step involves an NAD(+)-dependent dehydrogenation to form sirohydrochlorin from precorrin-2 (EC 1.3.1.76) and the third step involves the chelation of Fe(2+) to sirohydrochlorin to form siroheme (EC 4.99.1.4).  In Saccharomyces cerevisiae, the last two steps are carried out by a single bifunctional enzyme, Met8p.  In some bacteria, steps 1-3 are catalyzed by a single multifunctional protein called CysG, whereas in Bacillus megaterium, three separate enzymes carry out each of the steps, with SirA being responsible for the above reaction.  Also involved in the biosynthesis of cobalamin.; natural substrates
   ids: KEGG R07238; MetaCyc RXN-8675; BRENDA BR49530
- precorrin-6B C5,15-methyltransferase (decarboxylating) (EC 2.1.1.132); no enzyme assigned: S-adenosyl-L-methionine + precorrin-7 = S-adenosyl-L-homocysteine + precorrin-8X
   note: natural substrates
   ids: MetaCyc RXN-13826; BRENDA BR50364
- precorrin-4 C11-methyltransferase (EC 2.1.1.133); cobalt-precorrin-4 methyltransferase (EC 2.1.1.271): S-adenosyl-L-methionine + precorrin-4 = S-adenosyl-L-homocysteine + precorrin-5
   note: natural substrates
   ids: KEGG R05181; MetaCyc 2.1.1.133-RXN; BRENDA BR6348
- cobyrinate a,c-diamide synthase (EC 6.3.5.11); hydrogenobyrinic acid a,c-diamide synthase (glutamine-hydrolysing) (EC 6.3.5.9): 2 ATP + hydrogenobyrinic acid + 2 L-glutamine + 2 H2O = 2 ADP + 2 phosphate + hydrogenobyrinic acid a,c-diamide + 2 L-glutamate
   note: multi-step reaction; natural substrates, multi-step reaction
   ids: KEGG R05224; MetaCyc R341-RXN; SABIO-RK 4835; BRENDA BR48014
- cobaltochelatase (EC 6.6.1.2): ATP + hydrogenobyrinic acid a,c-diamide + Co2+ + H2O = ADP + phosphate + cob(II)yrinic acid a,c-diamide
   note: natural substrates
   ids: KEGG R05227; MetaCyc R342-RXN; BRENDA BR48015
- precorrin-3B synthase (EC 1.14.13.83): precorrin-3A + NADH + H+ + O2 = precorrin-3B + NAD+ + H2O
   note: oxidoreduction, CobG, [Fe-S]; natural substrates
   ids: KEGG R05217; MetaCyc R321-RXN; BRENDA BR47982
- precorrin-8X methylmutase (EC 5.4.99.61): Precorrin-8X = hydrogenobyrinate
   note: natural substrates
   ids: KEGG R05177; MetaCyc 5.4.1.2-RXN; SABIO-RK 4794; BRENDA BR16
Gene names in square brackets are Swiss-Prot proteins with that EC number.